MAP3K3 (Homo sapiens): relations recorded in PhosphoSitePlus

MAP3K3 controls phosphorylation of GLI1 [PMID 23446420, 26190112, 26603838, 28562331, 29662197, 32102879]; RCAN1 [PMID 12809556, 16126726, 17081983, 19081932, 19413330, 19651622 and 22 more].